# hsa-miR-96-5p

Organism: Rattus norvegicus
Source: miRTarBase
Content: experimentally tested microRNA to target interactions; genes are those of the organism named

Repressed targets with strong evidence (1):
- Mitf (melanocyte inducing transcription factor): immunohistochemistry, Microarray, qRT-PCR, Western blot; PMID 19167416
